Caption: The bacterial mevalonate pathway. Conversion of mevalonic acid to isopentenyl diphosphate occurs in three ATP-dependent steps. DPM is a feedback inhibitor of MK: MK, mevalonate kinase; PMK, phosphomevalonate kinase; DPM-DC, diphosphomevalonate decarboxylase.
Paper: Synthesis of Mevalonate- and Fluorinated Mevalonate Prodrugs and Their in vitro Human Plasma Stability. Soosung Kang, et al. Eur J Med Chem. ;90:448-461. PMC4291291, F1
Pathway figure: The bacterial mevalonate pathway
